IdnR regulon
Rhizobium etli CFN 42, RegPrecise 3

Biological process: Idonate utilization
Effector: L-idonate
Regulator family: LacI
Regulator locus tag: RHE_PC00141
Regulog: IdnR - Rhizobiales
Regulator type: Transcription factor
Regulation mode: repressor
Size: 10 genes in 5 operons
Method: comparative genomics reconstruction; positions are relative to the first gene's start codon

Regulated operons:
Operon gnl
  Sites: TAAAGTTATCGCTATCATCG at -132 (score 4.9); GGATGATATCGATAACAAAT at -37 (score 6.1)
  gnl (RHE_PC00140): Gluconolactonase (EC 3.1.1.17)
Operon COG1063-idnD
  Site: ATATGTTATCGATAACATAA at -98 (score 6.8)
  COG1063 (RHE_PC00143): Threonine dehydrogenase and related Zn-dependent dehydrogenases
  idnD (RHE_PC00142): L-idonate 5-dehydrogenase (EC 1.1.1.264)
Operon RHE_PC00147-RHE_PC00148-RHE_PC00149
  Site: GAATGTTATCGATAACATAT at -57 (score 6.8)
  RHE_PC00147: Sugar ABC transporter, ATP-binding protein
  RHE_PC00148: Sugar ABC transporter, inner membrane protein
  RHE_PC00149: Sugar ABC transporter, substrate-binding protein
Operon idnO-idnK-gnd
  Site: TTATGTTATCGATAACATAT at -105 (score 6.8)
  idnO (RHE_PC00144): Gluconate 5-dehydrogenase (EC 1.1.1.69)
  idnK (RHE_PC00145): Gluconokinase (EC 2.7.1.12)
  gnd (RHE_PC00146): 6-phosphogluconate dehydrogenase EC=1.1.1.44
Operon idnR
  Sites: ATTTGTTATCGATATCATCC at -226 (score 6.1); CGATGATAGCGATAACTTTA at -131 (score 4.9)
  idnR (RHE_PC00141): Predicted transcriptional regulator of L-idonate utilization, LacI family
